Drug group: Bemnifosbuvir
KEGG drug group DG03210

[Class]
  Antiviral
  DG03198  Anti-HCV agent
  DG02000  HCV NS5B polymerase inhibitor
  DG03174  Anti-SARS-CoV-2 agent

[Members]
  D12255  Bemnifosbuvir (USAN)
  D12260  Bemnifosbuvir sulfate (USAN)
